RNMT (Homo sapiens): relations recorded in Comparative Toxicogenomics Database
This database curates links between chemicals and genes. Its gene-to-gene pairs are inferred by rule, often only because both genes are linked to the same chemical, so the cited papers may not show a direct effect.

RNMT has its state changed by ABCB1 [PMID 25728017, 28903495]; ALAD [PMID 16341691, 19515364, 20510440, 28903495, 30025905, 30081045]; ALDH2 [PMID 28212632, 28903495]; BACH1 [PMID 28903495, 36096218]; GCLM [PMID 25728017, 28903495]; GSTT1 [PMID 25728017, 28903495]; HECTD4 [PMID 28212632, 28903495]; MT2A [PMID 22005883, 28903495]; MYL2 [PMID 28212632, 28903495]; OGA; SLC11A2 [PMID 25483413, 28903495]; SLC4A7 [PMID 17687451, 28903495]; STIM1 [PMID 24953315, 28903495]; TRPC1 [PMID 24953315, 28903495]; VDR [PMID 19515364, 20692022, 23433214, 28903495].
RNMT is affected by 2,2',4,4'-Tetrabromodiphenyl ether [PMID 31675489]; 2,4-dibromophenyl 2,4,6-tribromophenyl ether [PMID 31675489]; 3,3',5,5'-tetrabromobisphenol A [PMID 31675489]; CGP 52608 [PMID 28238834]; FR900359 [PMID 37730182]; Lactic Acid [PMID 30851411]; Lithium [PMID 19949822]; Resveratrol [PMID 23557933]; Silver [PMID 26014281]; acrolein [PMID 32699268]; aflatoxin B1 [PMID 27153756]; all-trans-retinoic acid [PMID 15498508]; alpha-pinene [PMID 32699268]; aristolochic acid A [PMID 33212167]; benzo[a]pyrene [PMID 27901495]; bisphenol A [PMID 31675489, 33376534, 37567409]; cadmium atom [PMID 24376830]; copper(II) oxide [PMID 22077320]; copper(II) sulfate [PMID 19549813]; cyclosporin A [PMID 20106945]; decabromodiphenyl ether [PMID 31675489]; doxorubicin [PMID 29803840]; enzyme inhibitor [PMID 23301498]; hexamethylene diisocyanate [PMID 25445006]; ivermectin [PMID 32959892].
RNMT is affected by lead(0) [PMID 19921347, 28903495]; methylmercury chloride [PMID 28001369]; nickel atom [PMID 24768652, 25583101]; nickel dichloride [PMID 17312168]; ozone [PMID 32699268, 35430440]; ribonucleotide; sunitinib [PMID 31533062]; tamibarotene [PMID 15498508]; thimerosal [PMID 27188386]; valproic acid [PMID 25979313, 28001369]; volatile organic compound [PMID 32699268].
RNMT is in a complex with RORA.